H2-K1: innate immunity interactions
Curated in InnateDB. Organism: Mus musculus.

Lilrb3 physically associates with H2-K1 (physical association). fluorescent resonance energy transfer, T cell, PMID 19684158